Organism: Escherichia coli K-12 MG1655
Source: RegulonDB 14.5
Location: 3322733-3324911, reverse strand
Promoter sequences: the transcription start is the capital letter

Genes in order:
1. folP (b3177): dihydropteroate synthase
2. glmM (b3176): phosphoglucosamine mutase

Transcription units:
- folP, glmM. Strong evidence, PMID 8550580.

Operon: folP-glmM
